L-tryptophan biosynthesis in Leifsonia xyli subsp. xyli (strain CTCB07)

Class: Amino-acid biosynthesis

Sub-pathway: L-tryptophan from chorismate
Step 2 of 5: Anthranilate phosphoribosyltransferase, gene trpD (Lxx09860), UniProt Q6AFI7, EC 2.4.2.18
  N-(5-phospho-beta-D-ribosyl)anthranilate + diphosphate = 5-phospho-alpha-D-ribose 1-diphosphate + anthranilate [RHEA:11768]
  Cofactors: Mg(2+)
  Function: Catalyzes the transfer of the phosphoribosyl group of 5-phosphorylribose-1-pyrophosphate (PRPP) to anthranilate to yield N-(5'-phosphoribosyl)-anthranilate (PRA).
  Evidence for the pathway: by sequence model
Step 4 of 5: Indole-3-glycerol phosphate synthase, gene trpC (Lxx11280), UniProt Q6AF68, EC 4.1.1.48
  1-(2-carboxyphenylamino)-1-deoxy-D-ribulose 5-phosphate + H(+) = (1S,2R)-1-C-(indol-3-yl)glycerol 3-phosphate + CO2 + H2O [RHEA:23476]
  Evidence for the pathway: by sequence model
Step 5 of 5: Tryptophan synthase alpha chain, gene trpA (Lxx11300), UniProt Q6AF66, EC 4.2.1.20
  (1S,2R)-1-C-(indol-3-yl)glycerol 3-phosphate + L-serine = D-glyceraldehyde 3-phosphate + L-tryptophan + H2O [RHEA:10532]
  Function: The alpha subunit is responsible for the aldol cleavage of indoleglycerol phosphate to indole and glyceraldehyde 3-phosphate.
  Evidence for the pathway: by sequence model
Step 5 of 5: Tryptophan synthase beta chain, gene trpB (Lxx11290), UniProt Q6AF67, EC 4.2.1.20
  (1S,2R)-1-C-(indol-3-yl)glycerol 3-phosphate + L-serine = D-glyceraldehyde 3-phosphate + L-tryptophan + H2O [RHEA:10532]
  Cofactors: pyridoxal 5'-phosphate
  Evidence for the pathway: by sequence model
